# SREBF1
Type: protein
Organism: Homo sapiens
Identifier: P36956
Protein name: Sterol regulatory element-binding protein 1

Targets:
1. SREBF1 up-regulates Lipogenesis (phenotype) (indirect). PMID 15589694
2. SREBF1 up-regulates the activity of PPARG (indirect). PMID 9539737
3. SREBF1 up-regulates VLDL_assembly (phenotype) (indirect). PMID 11111091
4. SREBF1 increases the expression of ACACA by transcriptional regulation (indirect). PMID 11994399
5. SREBF1 increases the expression of ACLY by transcriptional regulation (indirect). PMID 11994399
6. SREBF1 increases the expression of ELOVL (protein family) by transcriptional regulation. PMID 18226595
7. SREBF1 increases the expression of ELOVL6 by transcriptional regulation. PMID 18226595
8. SREBF1 increases the expression of FASN by transcriptional regulation. PMID 20373869, PMID 16308421
9. SREBF1 increases the expression of IDH1 by transcriptional regulation. PMID 12923220
10. SREBF1 increases the expression of MTTP by transcriptional regulation (indirect). PMID 11111091
11. SREBF1 increases the expression of PCSK9 by transcriptional regulation. PMID 17921436
12. SREBF1 increases the expression of PK (protein family) by transcriptional regulation. PMID 16308421
13. SREBF1 increases the expression of PKM by transcriptional regulation. PMID 20577053, PMID 16308421
14. SREBF1 represses the expression of LRP1 by transcriptional regulation (indirect). PMID 20980003
15. SREBF1 represses the expression of SND1 by transcriptional regulation. PMID 29296233